Pathway figure: Genome of the facultative scuticociliatosis pathogen Pseudocohnilembus persalinus provides insight into its virulence through horizontal gene transfer
Paper: Genome of the facultative scuticociliatosis pathogen Pseudocohnilembus persalinus provides insight into its virulence through horizontal gene transfer. Jie Xiong, et al. Sci Rep. 2015;5:15470. PMC4614350, Figure 3
Automatic matches of the figure's words to Homo sapiens gene names (unchecked): HBM, HBA2, HBE1, HBQ1, HBD, HBA1, HBB, HBG1, HBG2, HBZ

Caption: Red, HGT genes and their putative contribution to virulence; solid red arrow, processes and genes involved, supported by published studies. Red dashed arrow, potential function of HGT genes according to protein domain and gene regulatory information. Green dashed box, biological process in which the two Ig family proteins may be involved, although it is not known whether this process is necessary to the hemolysis pathway.
